YWHAG (Homo sapiens): relations recorded in INOH
The pairs below are inferred automatically from reactions and complexes. Any citations are for those, not for the pair itself. Where INOH names a whole class, such as kinases, every member is listed, tested or not.

YWHAG changes the state of LEF1 [PMID 15066285, 15473860]; TCF7 [PMID 15066285, 15473860]; TCF7L1 [PMID 15066285, 15473860]; TCF7L2 [PMID 15066285, 15473860].
YWHAG controls transport of LEF1 [PMID 15066285, 15473860]; TCF7 [PMID 15066285, 15473860]; TCF7L1 [PMID 15066285, 15473860]; TCF7L2 [PMID 15066285, 15473860].